EC 1.2.1.30: carboxylate reductase (NADP+) (BRENDA) (part 4 of 5)

Protein in Trametes versicolor: studied in [Finnigan 2017, Butler 2020]
Reaction and mechanism in Trametes versicolor: an aromatic aldehyde + NADP+ + AMP + diphosphate = an aromatic acid + NADPH + H+ + ATP (product inhibition by NADP+, adenosine monophosphate, and diphosphate indicates that the binding of substrates at the adenylation domain is ordered with ATP binding first, proposed catalytic mechanism in 4 steps, overview. The first two steps, the relatively unreactive carboxylic acid is activated to form a thioester with the phosphopantetheine arm at the N-terminal adenylation domain (1) ATP and a carboxylic acid enter the active site of the adenylation domain in which the alpha-phosphate of ATP is attacked by an O atom from the carboxylic acid to form an AMP-acyl phosphoester with the release of diphosphate.(2) The thiol group of the phosphopantetheine arm can then attack the carbonyl carbon atom of the AMP-acyl phosphoester intermediate nucleophilically to release AMP and to form an acyl thioester with the phosphopantetheine arm. (3) The phosphopantetheine arm transfers to the C-terminal reductase domain in which (4) the thioester is reduced by NADPH, the aldehyde and NADP+ are released, and the thiol of the phosphopantetheine arm is regenerated in the process) [Finnigan 2017]; an aromatic aldehyde + NADP+ + AMP + diphosphate = an aromatic acid + NADPH + H+ + ATP (carboxylic acid and ATP are first bound in the A-domain, wherein the alpha-phosphate of ATP is attacked by the acid, releasing pyrophosphate and forming an acyl-adenylate complex. The CAR enzyme then undergoes a domain shift into a thiolation state where the adenylate is then attacked by the thiol group on the phosphopantetheine arm at the carbonyl carbon, forming a thioester and releasing AMP. The CAR enzyme then undergoes another domain shift where the phosphopantetheine arm is exposed in the R-domain. Finally, the thioester is reduced by NADPH, producing the aldehyde product while returning the phosphopantetheine arm to its thiol form) [Butler 2020]
Substrates and products in Trametes versicolor: aromatic acid + NADPH + H+ + ATP -> aromatic aldehyde + NADP+ + AMP + diphosphate [Finnigan 2017]; the enzyme is active against C2-C18 fatty acids [Finnigan 2017]; aromatic carboxylate + NADPH + H+ + ATP => aromatic aldehyde + NADP+ + AMP + diphosphate [Butler 2020]; carboxylic acid reductases (CARs) catalyze the two-electron reduction of carboxylic acids to aldehydes. The substrate scope of CARs is broad, encompassing a wide range of aromatic and aliphatic substrates [Butler 2020]
Cofactors in Trametes versicolor: ATP [Finnigan 2017, Butler 2020]; NADPH [Finnigan 2017, Butler 2020]
Metals and ions in Trametes versicolor: Mg2+ (required) [Butler 2020]
Activators (+) in Trametes versicolor: for activation, CARs require PPTase-mediated post-translational modification of the T-domain. Through the activity of PPTase, a phosphopantetheine arm is covalently bound to a highly conserved serine domain in the T-domain. The flexibility and length of this phosphopantetheine arm enables this activated residue to transition between the A- and R-domain active sites [Butler 2020]
Inhibitors (-) in Trametes versicolor: AMP (product inhibition) [Finnigan 2017]; diphosphate (product inhibition) [Finnigan 2017]; NADP+ (product inhibition) [Finnigan 2017]
Function in Trametes versicolor: evolution (CAR phylogenetic analysis and tree) [Butler 2020]; structure-function analysis and structure comparisons [Butler 2020]; physiological function (CARs, or aryl-aldehyde oxidoreductases, are Mg2+-dependent multi-domain enzymes that irreversibly catalyze the reduction of carboxylic acids to aldehydes at the cost of one ATP and one NADPH. CARs have a broad substrate scope, encompassing a wide range of aromatic and aliphatic carboxylic acids. Whole cell reduction of aromatic carboxylic acids in the white-rot fungi Trametes versicolor) [Butler 2020]
Post-translational modification in Trametes versicolor: phosphopantetheinylation (posttranslational phosphopantetheinylation of a serine group in the recombinant CAR that is necessary for activity) [Butler 2020]
Subunits in Trametes versicolor: the structure of CARs is characterized through three functional domains: an N-terminal adenylation domain (A-domain), a thiolation or peptidyl carrier protein domain (T-domain), and a C-terminal reduction domain (R-domain). Structure comparisons, overview. The A-domains of CARs are members of the ANL superfamily of adenylating enzymes. The T-domain is between 80 and 120 residues in length and is highly dynamic in nature, due to the flexible linker regions connecting the alpha helix bundle to neighboring domains in NRPSs and CARs. Domain crystal structures of CARs have demonstrated the dynamic nature of the T-domain, with the activated phosphopantetheinyl-serine positioned away from A-domains in the adenylation state (ATP bound) and situated between 20-50 A from A-domains in the thiolation state (AMP bound). While the T-domain is flexible, its short amino acid length and current domain crystal structures indicate that domain shifts involve dynamic rearrangement in both the A- and R-domains as well. Reduction domain structure and activity, molecular dynamics (MD) study [Butler 2020]
Cloning in Trametes versicolor: DNA and amino acid sequence determination and analysis, phylogenetic analysis [Finnigan 2017]
Application in Trametes versicolor: synthesis (carboxylic acid reductases are important enzymes in the toolbox for sustainable chemistry and provide specific use as biocatalysts, application for the reduction of fatty acids to fatty alcohols) [Finnigan 2017]; synthesis (carboxylic acid reductases (CARs) catalyze the conversion of carboxylic acids to aldehydes, which are a valuable class of chemicals for many consumer and industrial applications. CARs generally exhibit broad substrate specificity that encompasses aromatic, aliphatic, and di/tri-carboxylic acids, enabling the development of biosynthetic pathways to a wide array of potential aldehyde products. De novo biosynthesis utilizing CARs have produced industrially relevant products including aromatic aldehydes, fatty and aromatic alcohols, and alkanes. De novo synthetic pathways implementing CARs have enabled the production of sustainable aldehyde products or utilized highly reactive aldehydes as intermediates in the production of chemicals including amines, alcohols, and alkanes. Aromatic aldehydes, such as vanillin, benzaldehyde, and cinnamaldehyde are particularly valuable in the fragrance and flavoring industries and are produced from petroleum feedstocks in large quantities. Aldehydes as reactive intermediates in biosynthetic pathways, overview) [Butler 2020]
Names used in Trametes versicolor: CAR [Finnigan 2017, Butler 2020]; Carboxylic acid reductase [Finnigan 2017, Butler 2020]; aryl-aldehyde oxidoreductase [Butler 2020]

Protein in Nocadia sp.: studied in [Li 1997]
Substrates and products in Nocadia sp.: (R)-ibuprofen + NADPH + ATP -> (2R)-2-(4-(2-methylpropyl)phenyl)propanal + NADP+ + AMP + H2O [Li 1997]; aromatic acids + NADPH + H+ + ATP => aromatic aldehydes + NADP+ + AMP + diphosphate + H2O [Li 1997]; benzoic acid + NADPH + H+ + ATP -> benzaldehyde + NADP+ + AMP + diphosphate (the reaction proceeds via benzoyladenosine 5'-monophosphate which is further reduced by NADPH to benzaldehyde) [Li 1997]; ibuprofen + NADPH + ATP -> 2-(4-isobutylphenyl)propanal + NADP+ + AMP + H2O [Li 1997]; other substrates are phenyl-substituted aliphatic acids, heterocyclic carboxylic acids, polyaromatic ring carboxylic acids, ibuprofen and its (R)-(-) isomer [Li 1997]
Cofactors in Nocadia sp.: ATP [Li 1997]; NADPH [Li 1997]
Inhibitors (-) in Nocadia sp.: anthranilic acid (competitive inhibitor with benzoic acid as a substrate) [Li 1997]
Ki in Nocadia sp.: 0.261 mM for anthranilic acid [Li 1997]
KM in Nocadia sp.: 0.0293 mM for NADPH [Li 1997]; 0.0345 mM for (R)-ibuprofen [Li 1997]; 0.0573 mM for ATP [Li 1997]; 0.155 mM for Ibuprofen [Li 1997]; 0.645 mM for benzoate [Li 1997]
Specific activity in Nocadia sp.: 5.89 µmol/min/mg (purified enzyme) [Li 1997]
Subunits in Nocadia sp.: monomer (1 * 140000, SDS-PAGE) [Li 1997]
Molecular weight in Nocadia sp.: 140000 Da (1 * 140000, SDS-PAGE) [Li 1997]; 163000 Da (gel filtration) [Li 1997]
Stability in Nocadia sp.: glycerol in chromatographic buffers stabilizes [Li 1997]
Storage in Nocadia sp.: 4°C, 50 mM Tris-HCl buffer, pH 7.5, 10% glycerol, 8 hours [Li 1997]
Purification in Nocadia sp.: by a combination of Mono-Q, Reactive Green 19 agarose affinity chromatography, and hydroxyapatite chromatography [Li 1997]

Protein in Mycobacterium avium: studied in [Kramer 2019]
Natural substrates and products in Mycobacterium avium: benzoate + NADPH + H+ + ATP => benzaldehyde + NADP+ + AMP + diphosphate [Kramer 2019]; vanillate + NADPH + H+ + ATP => vanillin + NADP+ + AMP + diphosphate [Kramer 2019]
Substrates and products in Mycobacterium avium: 3-hydroxypropionate + NADPH + H+ + ATP => ? + NADP+ + AMP + diphosphate [Kramer 2019]; 4-hydroxybutyrate + NADPH + H+ + ATP => ? + NADP+ + AMP + diphosphate [Kramer 2019]; 5-hydroxypentanoate + NADPH + H+ + ATP => ? + NADP+ + AMP + diphosphate [Kramer 2019]; glutarate + NADPH + H+ + ATP => ? + NADP+ + AMP + diphosphate [Kramer 2019]; malonate + NADPH + H+ + ATP => ? + NADP+ + AMP + diphosphate [Kramer 2019]; substrate specificity of recombinant hybrid mutant enzymes, overview [Kramer 2019]; succinate + NADPH + H+ + ATP => ? + NADP+ + AMP + diphosphate [Kramer 2019]
Cofactors in Mycobacterium avium: ATP [Kramer 2019]; NADPH [Kramer 2019]
Metals and ions in Mycobacterium avium: Mg2+ (required) [Kramer 2019]
KM in Mycobacterium avium: stopped-flow measurements, steady-state (kcat) and single-turnover (kobs) kinetics of wild-type and hybrid mutant enzymes, comparisons, overview [Kramer 2019]
Function in Mycobacterium avium: physiological function (carboxylic acid reductases (CARs) are valuable biocatalysts due to their ability to reduce a broad range of carboxylate substrates into the corresponding aldehyde products. CARs are multi-domain enzymes with separate catalytic domains for the adenylation and the subsequent reduction of substrates. Inter-domain dynamics are crucial for the catalytic activities of CARs) [Kramer 2019]
Variants in Mycobacterium avium: E697Q (site-directed mutagenesis, the mutant enzyme retains 48.8% of wild-type activity with benzoate substrate) [Kramer 2019]; hybrid enzymes that contain domains from four bacterial CARs and one fungal CAR are constructed based on domain boundaries that are defined using a combination of bioinformatics and structural analysis. Hybrid CARs are characterized in both steady-state and transient kinetics studies using aromatic and straight-chain (C3-C5) carboxylate substrates. Kinetic data support that the inter-domain interactions play an important role in the function of both wild-type and hybrid CARs and further lead to the hypothesis that reduction is the rate-determining step in CAR catalysis. Analysis of CAR catalysis and rationale for hybrid CAR engineering, overview. Combination of Mycobacterium avium domains with domains (R, A, and P) from CARs derived from Mycobacterium marinum (Mm), Kutzneria albida (Ka), and Nocardia iowensis (Ni), and one fungal strain, Neurospora crassa (Nc), resulting in hybrid enzymes: Mav(A)-Mm(PR), Mav(AP)-Mm(R), Mm(A)-Mav(PR), Mm(AP)-Mav(R), Mav(A)-Ka(PR), Mav(AP)-Ka(R), Ka(A)-Mav(PR), Ka(AP)-Mav(R), Mav(A)-Ni(PR), Mav(AP)-Ni(R), Ni(A)-Mav(PR), and Ni(AP)-Mav(R), kinetic analysis with dicarboxylate and hydroxyacid substrates, domain dynamics of hybrid CARs, overview. When mutations Q637E and E697Q are introduced into hybrid CAR, Mm(A)-Mav(PR), reduction in activities is also observed, albeit to a less extent. Analysis of substrate specificity of recombinant hybrid mutant enzymes [Kramer 2019]; Q637E (site-directed mutagenesis, the mutant enzyme retains 47.1% of wild-type activity with benzoate substrate) [Kramer 2019]
Names used in Mycobacterium avium: CAR [Kramer 2019]; Carboxylic acid reductase [Kramer 2019]; mmCAR [Kramer 2019]

Protein in Segniliparus rotundus: car (D6Z860) [BRENDA reference 763290]
Reaction and mechanism in Segniliparus rotundus: an aromatic aldehyde + NADP+ + AMP + diphosphate = an aromatic acid + NADPH + H+ + ATP (the catalytic cycle starts with the activation of the carboxylate substrate with ATP in the A-domain, yielding an AMP-ester intermediate under release of pyrophosphate as the co-product. The active thiol tether of the phosphopantetheinyl moiety then binds the carboxylate, releasing AMP as a leaving group. The resulting thioester is subsequently transferred to the R domain, where it is reduced to the corresponding aldehyde product. The aldehyde is not amenable to enter a second catalytic cycle. The enzyme does not catalyze the overreduction of the aldehyde product to the respective alcohol) [BRENDA reference 763290]
Natural substrates and products in Segniliparus rotundus: aromatic carboxylate + NADPH + H+ + ATP => aromatic aldehyde + NADP+ + AMP + diphosphate [BRENDA reference 763290]
Substrates and products in Segniliparus rotundus: CAR enzymes exhibit a broad substrate tolerance for the conversion of organic acids to the respective aldehydes [BRENDA reference 763290]
Cofactors in Segniliparus rotundus: ATP [BRENDA reference 763290]; NADPH [BRENDA reference 763290]
Metals and ions in Segniliparus rotundus: Mg2+ (required) [BRENDA reference 763290]
Function in Segniliparus rotundus: evolution (Aerobic bacteria and fungi typically express ATP- and NADPH-dependent enzymes, which were initially named aryl-aldehyde dehydrogenases (NADP+), but are meanwhile also mostly referred to as carboxylate reductases (CARs). These enzymes are classified as the EC 1.2.1.30 family. CAR sequences of the EC 1.2.1.30 family fall into four distinct subgroups) [BRENDA reference 763290]; analysis of A-T-R domain architecture with relaxed substrate specificity, structure-function-relationship and potential as biocatalysts for organic synthesis, respectively. Identification of key residues for CAR activity [BRENDA reference 763290]; physiological function (the phosphopantetheinyl-binding domain is recognized by a phosphopantetheinyl transferase enzyme, which attaches a phosphopantetheinyl residue to a conserved serine. Only upon this post-translational modification, the enzymes become active and are able to engage in the catalytic cycle) [BRENDA reference 763290]
Post-translational modification in Segniliparus rotundus: side-chain modification (The phosphopantetheinyl-binding domain is recognized by a phosphopantetheinyl transferase enzyme, which attaches a phosphopantetheinyl residue to a conserved serine. Only upon this post-translational modification, the enzymes become active and are able to engage in the catalytic cycle) [BRENDA reference 763290]
Variants in Segniliparus rotundus: analysis of A-T-R domain architecture with relaxed substrate specificity, structure-function-relationship and potential as biocatalysts for organic synthesis, respectively [BRENDA reference 763290]
Subunits in Segniliparus rotundus: the carboxylate reductase three-domain architecture is modular. CARs are comprised of three domains: an adenylation domain (A-domain), a phosphopantetheinyl binding domain (also called transthiolation domain (T-domain), or peptidyl carrier protein (PCP domain)), and a reductase domain (R-domain). The phosphopantetheinyl-binding domain is recognized by a phosphopantetheinyl transferase enzyme, which attaches a phosphopantetheinyl residue to a conserved serine [BRENDA reference 763290]
Cloning in Segniliparus rotundus: sequence comparisons and phylogenetic analysis, recombinant coexpression of His-tagged enzyme in Escherichia coli [BRENDA reference 763290]
Purification in Segniliparus rotundus: recombinant His-tagged enzyme from Escherichia coli by nickel affinity chromatography and desalting gel filtration [BRENDA reference 763290]
Application in Segniliparus rotundus: synthesis (the enzyme can be useful for aromatic aldehyde synthesis on industrial level. The product selectivity is an essential asset of the enzyme if it is used for the biocatalytic synthesis of organic molecules on the preparative level) [BRENDA reference 763290]
Names used in Segniliparus rotundus: CAR [BRENDA reference 763290]; carboxylate reductase [BRENDA reference 763290]; type I CAR [BRENDA reference 763290]

Protein in Mycobacteroides abscessus: studied in [Butler 2020]
Reaction and mechanism in Mycobacteroides abscessus: an aromatic aldehyde + NADP+ + AMP + diphosphate = an aromatic acid + NADPH + H+ + ATP (carboxylic acid and ATP are first bound in the A-domain, wherein the alpha-phosphate of ATP is attacked by the acid, releasing pyrophosphate and forming an acyl-adenylate complex. The CAR enzyme then undergoes a domain shift into a thiolation state where the adenylate is then attacked by the thiol group on the phosphopantetheine arm at the carbonyl carbon, forming a thioester and releasing AMP. The CAR enzyme then undergoes another domain shift where the phosphopantetheine arm is exposed in the R-domain. Finally, the thioester is reduced by NADPH, producing the aldehyde product while returning the phosphopantetheine arm to its thiol form) [Butler 2020]
Substrates and products in Mycobacteroides abscessus: aromatic carboxylate + NADPH + H+ + ATP => aromatic aldehyde + NADP+ + AMP + diphosphate [Butler 2020]; carboxylic acid reductases (CARs) catalyze the two-electron reduction of carboxylic acids to aldehydes. The substrate scope of CARs is broad, encompassing a wide range of aromatic and aliphatic substrates [Butler 2020]
Cofactors in Mycobacteroides abscessus: ATP [Butler 2020]; NADPH [Butler 2020]
Metals and ions in Mycobacteroides abscessus: Mg2+ (required) [Butler 2020]
Activators (+) in Mycobacteroides abscessus: for activation, CARs require PPTase-mediated posttranslational modification of the T-domain. Through the activity of PPTase, a phosphopantetheine arm is covalently bound to a highly conserved serine domain in the T-domain. The flexibility and length of this phosphopantetheine arm enables this activated residue to transition between the A- and R-domain active sites [Butler 2020]
Function in Mycobacteroides abscessus: evolution (CAR phylogenetic analysis and tree) [Butler 2020]; malfunction (the purified CAR with a mutation to its conserved serine idue appears to degrade into separate A- and R-domains when incubated at room temperature) [Butler 2020]; structure-function analysis and structure comparisons [Butler 2020]; physiological function (CARs, or aryl-aldehyde oxidoreductases, are Mg2+-dependent multi-domain enzymes that irreversibly catalyze the reduction of carboxylic acids to aldehydes at the cost of one ATP and one NADPH. CARs have a broad substrate scope, encompassing a wide range of aromatic and aliphatic carboxylic acids) [Butler 2020]
Post-translational modification in Mycobacteroides abscessus: phosphopantetheinylation (posttranslational phosphopantetheinylation of a serine group in the recombinant CAR that is necessary for activity) [Butler 2020]
Subunits in Mycobacteroides abscessus: the structure of CARs is characterized through three functional domains: an N-terminal adenylation domain (A-domain), a thiolation or peptidyl carrier protein domain (T-domain), and a C-terminal reduction domain (R-domain). Structure comparisons, overview. The A-domains of CARs are members of the ANL superfamily of adenylating enzymes. The T-domain is between 80 and 120 residues in length and is highly dynamic in nature, due to the flexible linker regions connecting the alpha helix bundle to neighboring domains in NRPSs and CARs. Domain crystal structures of CARs have demonstrated the dynamic nature of the T-domain, with the activated phosphopantetheinyl-serine positioned away from A-domains in the adenylation state (ATP bound) and situated between 20-50 A from A-domains in the thiolation state (AMP bound). While the T-domain is flexible, its short amino acid length and current domain crystal structures indicate that domain shifts involve dynamic rearrangement in both the A- and R-domains as well. Reduction domain structure and activity, molecular dynamics (MD) study [Butler 2020]
Application in Mycobacteroides abscessus: synthesis (carboxylic acid reductases (CARs) catalyze the conversion of carboxylic acids to aldehydes, which are a valuable class of chemicals for many consumer and industrial applications. CARs generally exhibit broad substrate specificity that encompasses aromatic, aliphatic, and di/tri-carboxylic acids, enabling the development of biosynthetic pathways to a wide array of potential aldehyde products. De novo biosynthesis utilizing CARs have produced industrially relevant products including aromatic aldehydes, fatty and aromatic alcohols, and alkanes. De novo synthetic pathways implementing CARs have enabled the production of sustainable aldehyde products or utilized highly reactive aldehydes as intermediates in the production of chemicals including amines, alcohols, and alkanes. Aromatic aldehydes, such as vanillin, benzaldehyde, and cinnamaldehyde are particularly valuable in the fragrance and flavoring industries and are produced from petroleum feedstocks in large quantities. The CAR from Mycobacterium marinum (mmCAR) reduces a number of aliphatic acids ranging from C3 to C18, expanding the potential of CARs in synthetic pathways. Aldehydes as reactive intermediates in biosynthetic pathways, overview) [Butler 2020]
Names used in Mycobacteroides abscessus: aryl-aldehyde oxidoreductase [Butler 2020]; CAR [Butler 2020]; Carboxylic acid reductase [Butler 2020]; mab3CAR [Butler 2020]

Protein in Aspergillus terreus: ATEG_03630 (Q0CRQ4) [BRENDA reference 763290]
Reaction and mechanism in Aspergillus terreus: an aromatic aldehyde + NADP+ + AMP + diphosphate = an aromatic acid + NADPH + H+ + ATP (the catalytic cycle starts with the activation of the carboxylate substrate with ATP in the A-domain, yielding an AMP-ester intermediate under release of pyrophosphate as the co-product. The active thiol tether of the phosphopantetheinyl moiety then binds the carboxylate, releasing AMP as a leaving group. The resulting thioester is subsequently transferred to the R domain, where it is reduced to the corresponding aldehyde product. The aldehyde is not amenable to enter a second catalytic cycle. The enzyme does not catalyze the overreduction of the aldehyde product to the respective alcohol) [BRENDA reference 763290]
Natural substrates and products in Aspergillus terreus: aromatic carboxylate + NADPH + H+ + ATP => aromatic aldehyde + NADP+ + AMP + diphosphate [BRENDA reference 763290]
Substrates and products in Aspergillus terreus: CAR enzymes exhibit a broad substrate tolerance for the conversion of organic acids to the respective aldehydes [BRENDA reference 763290]
Cofactors in Aspergillus terreus: ATP [BRENDA reference 763290]; NADPH [BRENDA reference 763290]
Metals and ions in Aspergillus terreus: Mg2+ (required) [BRENDA reference 763290]
Function in Aspergillus terreus: evolution (Aerobic bacteria and fungi typically express ATP- and NADPH-dependent enzymes, which were initially named aryl-aldehyde dehydrogenases (NADP+), but are meanwhile also mostly referred to as carboxylate reductases (CARs). These enzymes are classified as the EC 1.2.1.30 family. CAR sequences of the EC 1.2.1.30 family fall into four distinct subgroups) [BRENDA reference 763290]; analysis of A-T-R domain architecture with relaxed substrate specificity, structure-function-relationship and potential as biocatalysts for organic synthesis, respectively. Identification of key residues for CAR activity [BRENDA reference 763290]; physiological function (the phosphopantetheinyl-binding domain is recognized by a phosphopantetheinyl transferase enzyme, which attaches a phosphopantetheinyl residue to a conserved serine. Only upon this post-translational modification, the enzymes become active and are able to engage in the catalytic cycle) [BRENDA reference 763290]
Post-translational modification in Aspergillus terreus: side-chain modification (The phosphopantetheinyl-binding domain is recognized by a phosphopantetheinyl transferase enzyme, which attaches a phosphopantetheinyl residue to a conserved serine. Only upon this post-translational modification, the enzymes become active and are able to engage in the catalytic cycle) [BRENDA reference 763290]
Variants in Aspergillus terreus: analysis of A-T-R domain architecture with relaxed substrate specificity, structure-function-relationship and potential as biocatalysts for organic synthesis, respectively [BRENDA reference 763290]
Subunits in Aspergillus terreus: the carboxylate reductase three-domain architecture is modular. CARs are comprised of three domains: an adenylation domain (A-domain), a phosphopantetheinyl binding domain (also called transthiolation domain (T-domain), or peptidyl carrier protein (PCP domain)), and a reductase domain (R-domain). The phosphopantetheinyl-binding domain is recognized by a phosphopantetheinyl transferase enzyme, which attaches a phosphopantetheinyl residue to a conserved serine [BRENDA reference 763290]
Cloning in Aspergillus terreus: sequence comparisons and phylogenetic analysis, recombinant coexpression of His-tagged enzyme in Escherichia coli [BRENDA reference 763290]
Purification in Aspergillus terreus: recombinant His-tagged enzyme from Escherichia coli by nickel affinity chromatography and desalting gel filtration [BRENDA reference 763290]
Application in Aspergillus terreus: synthesis (the enzyme can be useful for aromatic aldehyde synthesis on industrial level. The product selectivity is an essential asset of the enzyme if it is used for the biocatalytic synthesis of organic molecules on the preparative level) [BRENDA reference 763290]
Names used in Aspergillus terreus: CAR [BRENDA reference 763290]; carboxylate reductase [BRENDA reference 763290]

Protein in Kutzneria albida: studied in [Kramer 2019]
Natural substrates and products in Kutzneria albida: benzoate + NADPH + H+ + ATP => benzaldehyde + NADP+ + AMP + diphosphate [Kramer 2019]; vanillate + NADPH + H+ + ATP => vanillin + NADP+ + AMP + diphosphate [Kramer 2019]
Substrates and products in Kutzneria albida: 3-hydroxypropionate + NADPH + H+ + ATP => 3-hydroxypropanal + NADP+ + AMP + diphosphate [Kramer 2019]; 4-hydroxybutyrate + NADPH + H+ + ATP => 4-hydroxybutanal + NADP+ + AMP + diphosphate [Kramer 2019]; 5-hydroxypentanoate + NADPH + H+ + ATP => 5-hydroxypentanal + NADP+ + AMP + diphosphate [Kramer 2019]; glutarate + NADPH + H+ + ATP => 5-oxopentanoate + 1,5-pentanedial + NADP+ + AMP + diphosphate [Kramer 2019]; malonate + NADPH + H+ + ATP => 3-oxopropanoate + 1,3-propanedial + NADP+ + AMP + diphosphate (low activity) [Kramer 2019]; no activity of the wild-type enzyme with succinate. Substrate specificity of recombinant hybrid mutant enzymes, overview [Kramer 2019]
Cofactors in Kutzneria albida: ATP [Kramer 2019]; NADPH [Kramer 2019]
Metals and ions in Kutzneria albida: Mg2+ (required) [Kramer 2019]
KM in Kutzneria albida: stopped-flow measurements, steady-state (kcat) and single-turnover (kobs) kinetics of wild-type and hybrid mutant enzymes, comparisons, overview [Kramer 2019]
Function in Kutzneria albida: physiological function (carboxylic acid reductases (CARs) are valuable biocatalysts due to their ability to reduce a broad range of carboxylate substrates into the corresponding aldehyde products. CARs are multi-domain enzymes with separate catalytic domains for the adenylation and the subsequent reduction of substrates. Inter-domain dynamics are crucial for the catalytic activities of CARs) [Kramer 2019]
Variants in Kutzneria albida: hybrid enzymes that contain domains from four bacterial CARs and one fungal CAR are constructed based on domain boundaries that are defined using a combination of bioinformatics and structural analysis. Hybrid CARs are characterized in both steady-state and transient kinetics studies using aromatic and straight-chain (C3-C5) carboxylate substrates. Kinetic data support that the inter-domain interactions play an important role in the function of both wild-type and hybrid CARs and further lead to the hypothesis that reduction is the rate-determining step in CAR catalysis. Analysis of CAR catalysis and rationale for hybrid CAR engineering, overview. Combination of Mycobacterium avium domains with domains (R, A, and P) from CARs derived from Kutzneria albida (Ka) resulting in hybrid enzymes: Mav(A)-Ka(PR), Mav(AP)-Ka(R), Ka(A)-Mav(PR), and Ka(AP)-Mav(R), kinetic analysis with dicarboxylate and hydroxyacid substrates, domain dynamics of hybrid CARs. Analysis of substrate specificity of recombinant hybrid mutant enzymes [Kramer 2019]
Names used in Kutzneria albida: CAR [Kramer 2019]; Carboxylic acid reductase [Kramer 2019]; kaCAR [Kramer 2019]

Protein in Aspergillus niger: studied in [Butler 2020]
Reaction and mechanism in Aspergillus niger: an aromatic aldehyde + NADP+ + AMP + diphosphate = an aromatic acid + NADPH + H+ + ATP (carboxylic acid and ATP are first bound in the A-domain, wherein the alpha-phosphate of ATP is attacked by the acid, releasing diphosphate and forming an acyl-adenylate complex. The CAR enzyme then undergoes a domain shift into a thiolation state where the adenylate is then attacked by the thiol group on the phosphopantetheine arm at the carbonyl carbon, forming a thioester and releasing AMP. The CAR enzyme then undergoes another domain shift where the phosphopantetheine arm is exposed in the R-domain. Finally, the thioester is reduced by NADPH, producing the aldehyde product while returning the phosphopantetheine arm to its thiol form) [Butler 2020]
Substrates and products in Aspergillus niger: aromatic carboxylate + NADPH + H+ + ATP => aromatic aldehyde + NADP+ + AMP + diphosphate [Butler 2020]; carboxylic acid reductases (CARs) catalyze the two-electron reduction of carboxylic acids to aldehydes. The substrate scope of CARs is broad, encompassing a wide range of aromatic and aliphatic substrates [Butler 2020]
Cofactors in Aspergillus niger: ATP [Butler 2020]; NADPH [Butler 2020]
Metals and ions in Aspergillus niger: Mg2+ (required) [Butler 2020]
Activators (+) in Aspergillus niger: for activation, CARs require PPTase-mediated post-translational modification of the T-domain. Through the activity of PPTase, a phosphopantetheine arm is covalently bound to a highly conserved serine domain in the T-domain. The flexibility and length of this phosphopantetheine arm enables this activated residue to transition between the A- and R-domain active sites [Butler 2020]
Function in Aspergillus niger: evolution (CAR phylogenetic analysis and tree) [Butler 2020]; structure-function analysis and structure comparisons [Butler 2020]; physiological function (CARs, or aryl-aldehyde oxidoreductases, are Mg2+-dependent multi-domain enzymes that irreversibly catalyze the reduction of carboxylic acids to aldehydes at the cost of one ATP and one NADPH. CARs have a broad substrate scope, encompassing a wide range of aromatic and aliphatic carboxylic acids) [Butler 2020]
Post-translational modification in Aspergillus niger: phosphopantetheinylation (posttranslational phosphopantetheinylation of a serine group in the recombinant CAR that is necessary for activity) [Butler 2020]
Subunits in Aspergillus niger: the structure of CARs is characterized through three functional domains: an N-terminal adenylation domain (A-domain), a thiolation or peptidyl carrier protein domain (T-domain), and a C-terminal reduction domain (R-domain). Structure comparisons, overview. The A-domains of CARs are members of the ANL superfamily of adenylating enzymes. The T-domain is between 80 and 120 residues in length and is highly dynamic in nature, due to the flexible linker regions connecting the alpha helix bundle to neighboring domains in NRPSs and CARs. Domain crystal structures of CARs have demonstrated the dynamic nature of the T-domain, with the activated phosphopantetheinyl-serine positioned away from A-domains in the adenylation state (ATP bound) and situated between 20-50 A from A-domains in the thiolation state (AMP bound). While the T-domain is flexible, its short amino acid length and current domain crystal structures indicate that domain shifts involve dynamic rearrangement in both the A- and R-domains as well. Reduction domain structure and activity, molecular dynamics (MD) study [Butler 2020]
Application in Aspergillus niger: synthesis (carboxylic acid reductases (CARs) catalyze the conversion of carboxylic acids to aldehydes, which are a valuable class of chemicals for many consumer and industrial applications. CARs generally exhibit broad substrate specificity that encompasses aromatic, aliphatic, and di/tri-carboxylic acids, enabling the development of biosynthetic pathways to a wide array of potential aldehyde products. De novo biosynthesis utilizing CARs have produced industrially relevant products including aromatic aldehydes, fatty and aromatic alcohols, and alkanes. De novo synthetic pathways implementing CARs have enabled the production of sustainable aldehyde products or utilized highly reactive aldehydes as intermediates in the production of chemicals including amines, alcohols, and alkanes. Aromatic aldehydes, such as vanillin, benzaldehyde, and cinnamaldehyde are particularly valuable in the fragrance and flavoring industries and are produced from petroleum feedstocks in large quantities. Aldehydes as reactive intermediates in biosynthetic pathways, overview) [Butler 2020]
Names used in Aspergillus niger: aryl-aldehyde oxidoreductase [Butler 2020]; CAR [Butler 2020]; Carboxylic acid reductase [Butler 2020]

References:
[Li 1997] Li, T.; Rosazza, J.P.N. Purification, characterization, and properties of an aryl aldehyde oxidoreductase from Nocardia sp. strain NRRL 5646 (1997), J. Bacteriol., 179, 3482-3487.
[Finnigan 2017] Finnigan, W.; Thomas, A.; Cromar, H.; Gough, B.; Snajdrova, R.; Adams, J.P.; Littlechild, J.A.; Harmer, N.J. Characterization of carboxylic acid reductases as enzymes in the toolbox for synthetic chemistry (2017), ChemCatChem, 9, 1005-1017 .
[BRENDA reference 763290] BRENDA reference 763290 
[Kramer 2019] Kramer, L.; Le, X.; Hankore, E.D.; Wilson, M.A.; Guo, J.; Niu, W. Engineering and characterization of hybrid carboxylic acid reductases (2019), J. Biotechnol., 304, 52-56 .
[Butler 2020] Butler, N.; Kunjapur, A.M. Carboxylic acid reductases in etabolic engineering (2020), J. Biotechnol., 307, 1-14 .